TPP regulon
Bryantella formatexigens DSM 14469, RegPrecise 3

Biological process: Thiamine biosynthesis
Effector: Thiamine pyrophosphate
Regulator family: RF00059
Regulog: TPP - Clostridia-3
Regulator type: RNA regulatory element
Size: 2 genes in 2 operons
Method: comparative genomics reconstruction; positions are relative to the first gene's start codon

Regulated operons:
Operon thiT
  Element: ATTTTTATGCTAGGG... at -140 (score 67.7)
  thiT (BRYFOR_01324): Substrate-specific component ThiT of thiamin ECF transporter
Operon thiC
  Element: AACATAGATACAGGG... at -258 (score 72.3)
  thiC (BRYFOR_01350): Thiamin biosynthesis protein ThiC
